Exon junction core complex, Magohb variant
Organism: Mus musculus
Complex Portal accession: CPX-683
Also called: EJC; exon-exon junction complex
Assembly: Heterotetramer

Plays a role in translation, surveillance and localization of the maturing mRNA molecules. Deposited by spliceosomes at a conserved position of a pre-messenger RNA strand located upstream of exon junctions formed during RNA splicing. The EJC remains stably bound at this position as the mature messenger ribonucleoprotein particle is exported to the cytoplasm, potentially promoting export through its close association with the TREX complex. Binds RNA primarily through Eif4a3, a sequence-independent DEAD box protein that grasps RNA stably only when associated with its partners, Rbm8a/Y14 and Magohb which inhibit the DEAD-box protein Eif4a3 ATPase activity, trapping the ATP-bound EJC core onto spliced mRNA in a stable conformation. The EJC core serves as a binding platform for additional factors which together then interface with numerous machineries controlling mRNA export, translation, and decay. Discriminates between premature and normal translation termination events by providing architectural information regarding the position of (former) introns. When translation terminates on an mRNA upstream of at least one EJC, Upf3 (Q3ULJ3/Q3ULL6) and its cofactors Upf1 (Q9EPU0) and Upf2 (A2AT37) orchestrate a series of events that destabilize the message by a process known as nonsense-mediated mRNA decay (NMD). Also enhances translation of newly synthesized mRNAs through interactions between Poldip3 (Q8BG81) and activated S6-kinase.

Properties: The EJC structure resembles an L-shaped molecule structurally divided into two binary complexes Eif4a3-Btz at the base of the assembly and Magohb-Y14 arranged almost perpendicularly to it. The alpha-helical surface of Magohb interacts with the beta-sheet surface of the RNA binding domain of Y14. The domain organization of Eif4a3 is typical of the DEAD-box family of proteins, with two RecA-like domains that are arranged to form a deep interdomain cleft where ATP binds. Single-stranded RNA binds with an overall bent conformation in a shallow cleft across the two RecA-like domains and is flanked on one side by Btz. Btz extends with two separate stretches over both domains of Eif4a3 and also contacts Magohb. The Magohb-Y14 heterodimer interacts mainly with domain 2 of Eif4a3 but also docks into the interdomain cleft.

Gene Ontology: exon-exon junction complex (GO:0035145); single-stranded RNA binding (GO:0003727); regulation of nuclear-transcribed mRNA catabolic process, nonsense-mediated decay (GO:2000622); ATP binding (GO:0005524); mRNA export from nucleus (GO:0006406)

Components:
Casc3 (Protein CASC3, UniProt Q8K3W3), 1 copy
Eif4a3 (Eukaryotic initiation factor 4A-III, UniProt Q91VC3), 1 copy
Magohb (Protein mago nashi homolog 2, UniProt Q9CQL1), 1 copy
Rbm8a (RNA-binding protein 8A, UniProt Q9CWZ3), 1 copy

Evidence: biological system reconstruction evidence based on homology evidence used in manual assertion (ECO:0005610)
References: PMID 21289489, PMID 18164611, PMID 16923391, PMID 11532962, PMID 19478851